benzene degradation (MetaCyc pathway)

2 reactions in ModelSEED biochemistry, ordered through shared intermediates.

1. NADH + O2 + H+ + Benzene => NAD + cis-Benzeneglycol
  benzene,NADH:oxygene 1,2-oxidoreductase, rxn02526; EC 1.14.12.3
2. NAD + cis-Benzeneglycol => NADH + H+ + Catechol
  cis-1,2-dihydrobenzene-1,2-diol:NAD+ oxidoreductase, rxn00583; EC 1.3.1.19

Classes: Aromatic Compound Degradation; Degradation/Utilization/Assimilation